polyene macrolide polyketide synthase
KEGG ortholog K16387
Symbol: amphK, nysK

Pathways
* Type I polyketide structures (map01052)

Functional classification
* KEGG Orthology (KO) > Brite Hierarchies > Protein families: metabolism > Polyketide biosynthesis proteins
* Polyketide biosynthesis proteins > Polyketide synthase (PKS) > Modular type I PKS > cis-AT PKS > Polyene macrolide PKS

References
* Caffrey P et al. Amphotericin biosynthesis in Streptomyces nodosus: deductions from analysis of polyketide synthase and late genes. Chem Biol 8:713-23 (2001) PMID:11451671 [amphK]
* Brautaset T et al. Biosynthesis of the polyene antifungal antibiotic nystatin in Streptomyces noursei ATCC 11455: analysis of the gene cluster and deduction of the biosynthetic pathway. Chem Biol 7:395-403 (2000) PMID:10873841 [nysK]
